Reaction: acetyl-CoA + CPD-10464 = CoA + O9-acetyl-polysialic-acid
Mass and charge balanced.
Compounds:
- acetyl-CoA (MNXM1104266; chebi:57288), C23H34N7O17P3S, charge -4, SMILES CC(=O)SCCNC(=O)CCNC(=O)[C@H](O)C(C)(C)COP(=O)([O-])OP(=O)([O-])OC[C@H]1O[C@@H](N2C=NC3=C2N=CN=C3N)[C@H](O)[C@@H]1OP(=O)([O-])[O-]
- CPD-10464 (MNXM507003; seedM:cpd22691), C44H64N4O33*2, charge -4, SMILES [*]O[C@H](CO)[C@@H](O)[C@@H]1O[C@@](O[C@H](CO)[C@@H](O)[C@@H]2O[C@@](O[C@H](CO)[C@@H](O)[C@@H]3O[C@@](O[C@H](CO)[C@@H](O)[C@@H]4O[C@@](O[*])(C(=O)[O-])C[C@H](O)[C@H]4NC(C)=O)(C(=O)[O-])C[C@H](O)[C@H]3NC(C)=O)(C(=O)[O-])C[C@H](O)[C@H]2NC(C)=O)(C(=O)[O-])C[C@H](O)[C@H]1NC(C)=O
- CoA (MNXM727276; chebi:57287), C21H32N7O16P3S, charge -4, SMILES CC(C)(COP(=O)([O-])OP(=O)([O-])OC[C@H]1O[C@@H](N2C=NC3=C2N=CN=C3N)[C@H](O)[C@@H]1OP(=O)([O-])[O-])[C@@H](O)C(=O)NCCC(=O)NCCS
- O9-acetyl-polysialic-acid (MNXM744359; seedM:cpd37124), C46H66N4O34*2, charge -4, SMILES [*]O[C@H](COC(C)=O)[C@@H](O)[C@@H]1O[C@@](O[C@H](CO)[C@@H](O)[C@@H]2O[C@@](O[C@H](CO)[C@@H](O)[C@@H]3O[C@@](O[C@H](CO)[C@@H](O)[C@@H]4O[C@@](O[*])(C(=O)[O-])C[C@H](O)[C@H]4NC(C)=O)(C(=O)[O-])C[C@H](O)[C@H]3NC(C)=O)(C(=O)[O-])C[C@H](O)[C@H]2NC(C)=O)(C(=O)[O-])C[C@H](O)[C@H]1NC(C)=O

The same reaction in each source database:
- ModelSEED: Acetyl-CoA + CPD-10464 = CoA + O9-acetyl-polysialic-acid

Names: polysialic-acid O-acetyltransferase
EC numbers: 2.3.1.136 (polysialic-acid O-acetyltransferase)
Source identifiers: ModelSEED rxn42495
MetaNetX MNXR184643
